EC 2.4.2.21: nicotinate-nucleotide-dimethylbenzimidazole phosphoribosyltransferase (BRENDA)
Reaction: beta-nicotinate D-ribonucleotide + 5,6-Dimethylbenzimidazole = nicotinate + alpha-ribazole 5'-phosphate
Class: Transferases > Glycosyltransferases > Pentosyltransferases
Synonyms: 5,6-dimethylbenzimidazole phosphoribosyltransferase, ArsAB, CobT, CobT2, N(1)-alpha-phosphoribosyltransferase, N1-alpha-phosphoribosyltransferase, nicotinate mononucleotide-dimethylbenzimidazole phosphoribosyltransferase, nicotinate ribonucleotide:benzimidazole (adenine) phosphoribosyltransferase, NN:DBI PRT, phosphoribosyltransferase, nicotinate mononucleotide-dimethylbenzimidazole, SoArsAB
BRENDA pathways: vitamin B12 metabolism
KEGG pathways: Porphyrin metabolism
MetaCyc pathways: 2-methyladeninyl adenosylcobamide biosynthesis from adenosylcobinamide-GDP; 5-hydroxybenzimidazolyl adenosylcobamide biosynthesis from adenosylcobinamide-GDP; 5-methoxy-6-methylbenzimidazolyl adenosylcobamide biosynthesis from adenosylcobinamide-GDP; 5-methoxybenzimidazolyl adenosylcobamide biosynthesis from adenosylcobinamide-GDP; 5-methylbenzimidazolyl adenosylcobamide biosynthesis from adenosylcobinamide-GDP; adeninyl adenosylcobamide biosynthesis from adenosylcobinamide-GDP; adenosylcobalamin biosynthesis from adenosylcobinamide-GDP I; benzimidazolyl adenosylcobamide biosynthesis from adenosylcobinamide-GDP; phenyl adenosylcobamide biosynthesis from adenosylcobinamide-GDP; superpathway of adenosylcobalamin salvage from cobinamide I; superpathway of adenosylcobalamin salvage from cobinamide II

Protein:
- Propionibacterium freudenreichii subsp. shermanii, Acetoanaerobium sticklandii, Salmonella enterica subsp. enterica serovar Typhimurium, Salmonella enterica, Sinorhizobium meliloti, Geobacillus kaustophilus [Friedmann 1965, Fyfe 1969, Friedmann 1969, Trzebiatowski 1997, Cheong 2002, Cheong 2001, Cheong 1999, Trzebiatowski 1994, Crofts 2014, Crofts 2013, Mattes 2017]
- gene cobT; Salmonella enterica subsp. enterica serovar Typhimurium [Maggio-Hall 2003]
- serovar typhimurium; Salmonella enterica, Salmonella enterica LT2 [Crofts 2014]
- arsA (F6MZ55), arsB (F6MZ56) (subunit ArsA: F6MZ55, subunit ArsB: F6MZ56); Sporomusa ovata [Newmister 2012, Chan 2011]
- bluB (D7GJ95) (Propionibacterium freudenreichii subsp. shermanii); Propionibacterium freudenreichii, Propionibacterium freudenreichii DSM 4902 [Deptula 2015]
- cobT (Q05603); Salmonella enterica [Claas 2010]
- cobU (P29935); Pseudomonas denitrificans (nom. rej.) [Cameron 1991]

Reaction and mechanism:
- beta-nicotinate D-ribonucleotide + 5,6-dimethylbenzimidazole = nicotinate + alpha-ribazole 5'-phosphate + H+ (mechanism); Salmonella enterica [Cheong 2002, Cheong 2001]
- beta-nicotinate D-ribonucleotide + 5,6-dimethylbenzimidazole = nicotinate + alpha-ribazole 5'-phosphate + H+ (single displacement mechanism); Acetoanaerobium sticklandii [Fyfe 1969]

Natural substrates and products:
- beta-nicotinate D-ribonucleotide + 5,6-dimethylbenzimidazole -> nicotinate + alpha-ribazole 5'-phosphate; Propionibacterium freudenreichii, Propionibacterium freudenreichii DSM 4902, Salmonella enterica, Geobacillus kaustophilus [Deptula 2015, Mattes 2017]
- NAD+ + 5,6-dimethylbenzimidazole -> nicotinamide + alpha-5,6-dimethylbenzimidazole adenine dinucleotide (step in the biosynthesis of coenzyme B12, nuceotide loop assembly NLA pathway overview); Salmonella enterica subsp. enterica serovar Typhimurium [Maggio-Hall 2003]
- nicotinic acid mononucleotide + benzimidazole -> 1-alpha-D-ribofuranosylbenzimidazole 5'-phosphate + nicotinic acid (product: alpha-ribazole 5'-phosphate); Salmonella enterica [Cheong 2002]
- nicotinic acid mononucleotide + benzimidazole -> 1-alpha-D-ribofuranosylbenzimidazole 5'-phosphate + nicotinic acid (product: intermediate for the lower ligand of cobalamin); Salmonella enterica [Cheong 2002]

Substrates and products:
- no activity with adenine, phenol, and p-cresol; Sinorhizobium meliloti, Salmonella enterica [Crofts 2013]
- not substrate: NAD, ribose 1-phosphate, ribose 5-phosphate, 2-methylbenzimidazole; Propionibacterium freudenreichii subsp. shermanii [Friedmann 1965]
- phloroglucinol is identified from an additive screen as a compound that dramatically improves the size, stability, and diffraction properties of the crystals. Subsequent structural studies show that phloroglucinol binds in the active site of ArsA; Sporomusa ovata [Newmister 2012]
- substrate specificity; Salmonella enterica subsp. enterica serovar Typhimurium [Maggio-Hall 2003]
- 5,6-dimethylbenzimidazole + beta-nicotinate D-ribonucleotide -> nicotinate + N1-(5-phospho-alpha-D-ribosyl)-5,6-dimethylbenzimidazole; Sporomusa ovata [Newmister 2012, Chan 2011]
- beta-nicotinate D-ribonucleotide + 5(6)-nitrobenzimidazole -> nicotinate + N1-(5-phospho-alpha-D-ribosyl)-5(6)-nitrobenzimidazole; Acetoanaerobium sticklandii [Fyfe 1969]
- beta-nicotinate D-ribonucleotide + 5,6-dichlorobenzimidazole -> nicotinate + N1-(5-phospho-alpha-D-ribosyl)-5,6-dichlorobenzimidazole; Acetoanaerobium sticklandii [Fyfe 1969]
- beta-nicotinate D-ribonucleotide + 5,6-dimethylbenzimidazole -> nicotinate + alpha-ribazole 5'-phosphate; Sinorhizobium meliloti, Salmonella enterica, Salmonella enterica LT2 [Crofts 2014, Crofts 2013]
- beta-nicotinate D-ribonucleotide + 5,6-dimethylbenzimidazole -> nicotinate + N1-(5-phospho-alpha-D-ribosyl)-5,6-dimethylbenzimidazole; Acetoanaerobium sticklandii, Pseudomonas denitrificans (nom. rej.), Salmonella enterica subsp. enterica serovar Typhimurium, Salmonella enterica [Fyfe 1969, Friedmann 1969, Cameron 1991, Trzebiatowski 1997, Maggio-Hall 2003, Claas 2010]
- beta-nicotinate D-ribonucleotide + 5,6-dimethylbenzimidazole => nicotinate + N1-(5-phospho-alpha-D-ribosyl)-5,6-dimethylbenzimidazole; Propionibacterium freudenreichii subsp. shermanii [Friedmann 1965]
- beta-nicotinate D-ribonucleotide + 5-hydroxybenzimidazole -> nicotinate + N1-(5-phospho-alpha-D-ribosyl)-5-hydroxybenzimidazole; Sinorhizobium meliloti, Salmonella enterica, Salmonella enterica LT2 [Crofts 2014, Crofts 2013]
- beta-nicotinate D-ribonucleotide + 5-methoxybenzimidazole -> nicotinate + N1-(5-phospho-alpha-D-ribosyl)-5-methoxybenzimidazole; Sinorhizobium meliloti, Salmonella enterica, Salmonella enterica LT2 [Crofts 2014, Crofts 2013]
- beta-nicotinate D-ribonucleotide + 5-methylbenzimidazole -> nicotinate + N1-(5-phospho-alpha-D-ribosyl)-5-methylbenzimidazole; Sinorhizobium meliloti, Salmonella enterica, Salmonella enterica LT2 [Crofts 2014, Crofts 2013]
- beta-nicotinate D-ribonucleotide + benzimidazole -> nicotinate + N1-(5-phospho-alpha-D-ribosyl)-benzimidazole; Sinorhizobium meliloti, Salmonella enterica, Salmonella enterica LT2 [Crofts 2014, Crofts 2013]
- NAD+ + 5,6-dimethylbenzimidazole -> nicotinamide + alpha-5,6-dimethylbenzimidazole adenine dinucleotide (product: alpha-5,6-dimethylbenzimidazole adenine dinucleotide product identification by mass spectrometry); Salmonella enterica subsp. enterica serovar Typhimurium [Maggio-Hall 2003]
- nicotinamide nucleoside + benzimidazole => ?; Propionibacterium freudenreichii subsp. shermanii [Friedmann 1965]
- nicotinic acid mononucleotide + 4,5-dimethyl-1,2-phenylenediamine -> nicotinate + ?; Salmonella enterica subsp. enterica serovar Typhimurium [Trzebiatowski 1997]
- nicotinic acid mononucleotide + adenine -> 7-alpha-D-ribofuranosyladenine 5'-phosphate + nicotinate; Acetoanaerobium sticklandii [Fyfe 1969, Friedmann 1969]
- nicotinic acid mononucleotide + adenine -> nicotinate + ?; Salmonella enterica subsp. enterica serovar Typhimurium [Trzebiatowski 1997]
- nicotinic acid mononucleotide + benzimidazole -> 1-alpha-D-ribofuranosylbenzimidazole 5'-phosphate + nicotinate; Salmonella enterica subsp. enterica serovar Typhimurium, Salmonella enterica [Trzebiatowski 1997, Cheong 2002]
- nicotinic acid mononucleotide + benzimidazole -> 1-alpha-D-ribofuranosylbenzimidazole 5'-phosphate + nicotinate (highly specific for nicotinic acid mononucleotide); Acetoanaerobium sticklandii [Fyfe 1969]
- nicotinic acid mononucleotide + benzimidazole -> 1-alpha-D-ribofuranosylbenzimidazole 5'-phosphate + nicotinate (product: alpha-ribazole 5'-phosphate); Pseudomonas denitrificans (nom. rej.) [Cameron 1991]
- nicotinic acid mononucleotide + benzimidazole -> nicotinate + N1-(5-phospho-alpha-D-ribosyl)-benzimidazole; Salmonella enterica subsp. enterica serovar Typhimurium [Trzebiatowski 1997]
- nicotinic acid mononucleotide + benzimidazole => 1-alpha-D-ribofuranosylbenzimidazole 5'-phosphate + nicotinate (best substrate); Propionibacterium freudenreichii subsp. shermanii [Friedmann 1965]
- nicotinic acid mononucleotide + guanine -> nicotinate + ?; Salmonella enterica subsp. enterica serovar Typhimurium [Trzebiatowski 1997]
- nicotinic acid mononucleotide + histidine -> nicotinate + ?; Salmonella enterica subsp. enterica serovar Typhimurium [Trzebiatowski 1997]
- nicotinic acid mononucleotide + imidazole -> nicotinate + ?; Salmonella enterica subsp. enterica serovar Typhimurium [Trzebiatowski 1997]
- nicotinic acid nucleoside + benzimidazole => ?; Propionibacterium freudenreichii subsp. shermanii [Friedmann 1965]
- NMN + 5,6-dimethylbenzimidazole -> nicotinamide + ?; Salmonella enterica subsp. enterica serovar Typhimurium [Maggio-Hall 2003]
- NMN + benzimidazole => ?; Propionibacterium freudenreichii subsp. shermanii [Friedmann 1965]
- p-cresol + beta-nicotinate D-ribonucleotide -> nicotinate + 4-hydroxyphenyl alpha-D-ribose 5-phosphate; Sporomusa ovata [Newmister 2012, Chan 2011]
- phenol + beta-nicotinate D-ribonucleotide -> nicotinate + phenyl alpha-D-ribose 5-phosphate; Sporomusa ovata [Newmister 2012, Chan 2011]

Metals and ions:
- Mg2+; Salmonella enterica subsp. enterica serovar Typhimurium [Maggio-Hall 2003]

KM:
- 0.000016 mM for dimethylbenzimidazole; Pseudomonas denitrificans (nom. rej.) [Cameron 1991]
- 0.01 mM for adenine; Acetoanaerobium sticklandii [Fyfe 1969]
- 0.01 mM for dimethylbenzimidazole (or less); Salmonella enterica subsp. enterica serovar Typhimurium [Trzebiatowski 1997]
- 0.05 mM for phenol (pH 9.0, 37°C, wild-type); Sporomusa ovata [Newmister 2012]
- 0.083 mM for nicotinic acid mononucleotide; Pseudomonas denitrificans (nom. rej.) [Cameron 1991]
- 0.3 mM for beta-nicotinate D-ribonucleotide (mutant G257A, at 37°C); Salmonella enterica [Claas 2010]
- 0.3 mM for beta-nicotinate D-ribonucleotide (wild-type, at 37°C); Salmonella enterica [Claas 2010]
- 0.3 mM for nicotinic acid mononucleotide (cosubstrate adenine); Acetoanaerobium sticklandii [Fyfe 1969]
- 0.415 mM for 5,6-Dimethylbenzimidazole (pH 9.0, 37°C, wild-type); Sporomusa ovata [Newmister 2012]
- 0.5 mM for benzimidazole; Acetoanaerobium sticklandii [Fyfe 1969]
- 0.51 mM for NMN (pH 7.0, 37°C); Salmonella enterica subsp. enterica serovar Typhimurium [Maggio-Hall 2003]
- 0.68 mM for nicotinic acid mononucleotide; Salmonella enterica subsp. enterica serovar Typhimurium [Trzebiatowski 1997]
- 0.7 mM for nicotinic acid mononucleotide (cosubstrate benzimidazole); Acetoanaerobium sticklandii [Fyfe 1969]
- 0.9 mM for beta-nicotinate D-ribonucleotide (mutant G171D, at 37°C); Salmonella enterica [Claas 2010]
- 1 mM for beta-nicotinate D-ribonucleotide (mutant G320D, at 37°C); Salmonella enterica [Claas 2010]
- 1.2 mM for beta-nicotinate D-ribonucleotide (mutant C160A, at 37°C); Salmonella enterica [Claas 2010]
- 2 mM for benzimidazole; Propionibacterium freudenreichii subsp. shermanii [Friedmann 1965]
- 2.2 mM for beta-nicotinate D-ribonucleotide (mutant G257D, at 37°C); Salmonella enterica [Claas 2010]
- 9 mM for NAD+ (pH 7.0, 37°C); Salmonella enterica subsp. enterica serovar Typhimurium [Maggio-Hall 2003]

kcat:
- 0.2 s-1 for beta-nicotinate D-ribonucleotide (mutant G257D, at 37°C); Salmonella enterica [Claas 2010]
- 0.2 s-1 for beta-nicotinate D-ribonucleotide (mutant G320D, at 37°C); Salmonella enterica [Claas 2010]
- 0.4 s-1 for phenol (pH 9.0, 37°C, wild-type); Sporomusa ovata [Newmister 2012]
- 0.6 s-1 for beta-nicotinate D-ribonucleotide (mutant G171D, at 37°C); Salmonella enterica [Claas 2010]
- 0.62 s-1 for NAD+ (pH 7.0, 37°C); Salmonella enterica subsp. enterica serovar Typhimurium [Maggio-Hall 2003]
- 1.6 s-1 for 5,6-Dimethylbenzimidazole (pH 9.0, 37°C, wild-type); Sporomusa ovata [Newmister 2012]
- 14 s-1 for beta-nicotinate D-ribonucleotide (mutant G257A, at 37°C); Salmonella enterica [Claas 2010]
- 149 s-1 for NMN (pH 7.0, 37°C); Salmonella enterica subsp. enterica serovar Typhimurium [Maggio-Hall 2003]
- 31 s-1 for beta-nicotinate D-ribonucleotide (mutant C160A, at 37°C); Salmonella enterica [Claas 2010]
- 38 s-1 for beta-nicotinate D-ribonucleotide (wild-type, at 37°C); Salmonella enterica [Claas 2010]

kcat/KM:
- 0.1 mM-1 s-1 for beta-nicotinate D-ribonucleotide (mutant G257D, at 37°C); Salmonella enterica [Claas 2010]
- 0.2 mM-1 s-1 for beta-nicotinate D-ribonucleotide (mutant G320D, at 37°C); Salmonella enterica [Claas 2010]
- 0.7 mM-1 s-1 for beta-nicotinate D-ribonucleotide (mutant G171D, at 37°C); Salmonella enterica [Claas 2010]
- 138 mM-1 s-1 for beta-nicotinate D-ribonucleotide (wild-type, at 37°C); Salmonella enterica [Claas 2010]
- 29 mM-1 s-1 for beta-nicotinate D-ribonucleotide (mutant C160A, at 37°C); Salmonella enterica [Claas 2010]
- 3.9 mM-1 s-1 for 5,6-Dimethylbenzimidazole (pH 9.0, 37°C, wild-type); Sporomusa ovata [Newmister 2012]
- 50 mM-1 s-1 for beta-nicotinate D-ribonucleotide (mutant G257A, at 37°C); Salmonella enterica [Claas 2010]
- 8 mM-1 s-1 for phenol (pH 9.0, 37°C, wild-type); Sporomusa ovata [Newmister 2012]

Specific activity:
- 0.0000007 µmol/min/mg (substrate p-cresol, pH 9.0, 37°C, mutant M87Q/I321S); Sporomusa ovata [Newmister 2012]
- 0.0000024 µmol/min/mg (substrate 5,6-dimethylbenzimidazole, pH 9.0, 37°C, mutant M87Q/I321S); Sporomusa ovata [Newmister 2012]
- 0.0000083 µmol/min/mg (substrate p-cresol, pH 9.0, 37°C, mutant I321S); Sporomusa ovata [Newmister 2012]
- 0.0000142 µmol/min/mg (substrate p-cresol, pH 9.0, 37°C, mutant M87Q); Sporomusa ovata [Newmister 2012]
- 0.0000167 µmol/min/mg (substrate 5,6-dimethylbenzimidazole, pH 9.0, 37°C, mutant I321S); Sporomusa ovata [Newmister 2012]
- 0.0000376 µmol/min/mg (substrate p-cresol, pH 9.0, 37°C, wild-type); Sporomusa ovata [Newmister 2012]
- 0.00016 µmol/min/mg (substrate 5,6-dimethylbenzimidazole, pH 9.0, 37°C, wild-type); Sporomusa ovata [Newmister 2012]
- 0.000192 µmol/min/mg (substrate 5,6-dimethylbenzimidazole, pH 9.0, 37°C, mutant M87Q); Sporomusa ovata [Newmister 2012]
- 0.0021 µmol/min/mg (cell extract, substrate NMN); Salmonella enterica subsp. enterica serovar Typhimurium [Maggio-Hall 2003]
- 0.0025 µmol/min/mg (cell extract, substrate NAD+); Salmonella enterica subsp. enterica serovar Typhimurium [Maggio-Hall 2003]
- 0.035 µmol/min/mg (cell extract, substrate beta-nicotinate D-riboadenosine); Salmonella enterica subsp. enterica serovar Typhimurium [Maggio-Hall 2003]
- 0.1 µmol/min/mg (mutant G257D, at 37°C); Salmonella enterica [Claas 2010]
- 0.2 µmol/min/mg (mutant G320D, at 37°C); Salmonella enterica [Claas 2010]
- 0.5 µmol/min/mg (mutant G171D, at 37°C); Salmonella enterica [Claas 2010]
- 11 µmol/min/mg (mutant G257A, at 37°C); Salmonella enterica [Claas 2010]
- 11.6 µmol/min/mg; Propionibacterium freudenreichii subsp. shermanii [Friedmann 1965]
- 2.3 µmol/min/mg; Acetoanaerobium sticklandii [Fyfe 1969]
- 25 µmol/min/mg (mutant C160A, at 37°C); Salmonella enterica [Claas 2010]
- 30 µmol/min/mg (wild-type, at 37°C); Salmonella enterica [Claas 2010]

Variants:
- C160A (loss of catalytic efficiency by 79%. Renders the enzyme 5fold less efficient than wild-type. Displays no discernible growth defect in no-carbon essential (NCE) medium containing dicyanocobinamide and glycerol or ethanolamine relative to that of a strain that synthesizes wild-type); Salmonella enterica [Claas 2010]
- G171D (loss of catalytic efficiency by more than 99%, has less affinity for 5,6-dimethylbenzimidazole. Retains activity to support growth, but only when 5,6-dimethylbenzimidazole is present in the medium. Does not support the growth of strain JE2423 on ethanolamine in medium that contains dicyanocobinamide but lacks 5,6-dimethylbenzimidazole); Salmonella enterica [Claas 2010]
- G171D/M325A (requires cobalamin for growth regardless of the carbon source used); Salmonella enterica [Claas 2010]
- G257A (loss of catalytic efficiency by 64%); Salmonella enterica [Claas 2010]
- G257D (loss of catalytic efficiency by more than 99%, has less affinity for 5,6-dimethylbenzimidazole. Does not respond to 5,6-dimethylbenzimidazole and requires cobalamin to grow. Does not support the growth of strain JE2423 on ethanolamine in medium that contains dicyanocobinamide but lacks 5,6-dimethylbenzimidazole); Salmonella enterica [Claas 2010]
- G257D/P12G (is cobalamin auxotroph on glycerol or ethanolamine. P12G does not alter the effect of the G257D mutation); Salmonella enterica [Claas 2010]
- G320D (loss of catalytic efficiency by more than 99%, is unstable, retains activity to support growth, but only when 5,6-dimethylbenzimidazole is present in the medium. Does not support the growth of strain JE2423 on ethanolamine in medium that contains dicyanocobinamide but lacks 5,6-dimethylbenzimidazole); Salmonella enterica [Claas 2010]
- H289A (counteracts the effect of the G320D substitution); Salmonella enterica [Claas 2010]
- I321S (specific activity with p-cresol and 5,6-dimethylbenzimidazole decreased); Sporomusa ovata [Newmister 2012]
- M325A (grows in the absence of exogenous 5,6-dimethylbenzimidazole, albeit at a rate slower than that of a strain making wild-type. Addition of 5,6-dimethylbenzimidazole to the medium allows the strain making M325A to grow as fast as a strain making wild-type); Salmonella enterica [Claas 2010]
- M87Q (effect of the M87Q mutation is most pronounced with respect to phenolic specificity, as the specific activity with p-cresol drops by 2.6fold while a 1.2fold increase in activity with 5,6-dimethylbenzimidazole is observed); Sporomusa ovata [Newmister 2012]
- M87Q/I321S (specific activity with p-cresol and 5,6-dimethylbenzimidazole highly decreased); Sporomusa ovata [Newmister 2012]
- P12G (does not require exogenous 5,6-dimethylbenzimidazole for growth on glycerol or ethanolamine); Salmonella enterica [Claas 2010]

Subunits:
- x * 66400, fusion protein BluB/CobT2, SDS-PAGE; Propionibacterium freudenreichii [Deptula 2015]
- dimer (2 * 35000, SDS-PAGE); Pseudomonas denitrificans (nom. rej.) [Cameron 1991]
- dimer (2 * alpha, Glu317 is catalytic site, x-ray structure); Salmonella enterica subsp. enterica serovar Typhimurium [Cheong 1999]
- heterodimer (ArsA and ArsB. Only the active site in ArsA is occupied by substrate. Analysis of the ArsB active site identified an arginyl side chain that may block access to the site); Sporomusa ovata [Newmister 2012]
- heterodimer (functional as a heterodimer, 1 * 36650 (ArsA) + 1 * 36180 (ArsB), SDS-PAGE); Sporomusa ovata [Chan 2011]

Molecular weight:
- 35000 Da (2 * 35000, SDS-PAGE); Pseudomonas denitrificans (nom. rej.) [Cameron 1991]
- 36180 Da (functional as a heterodimer, 1 * 36650 (ArsA) + 1 * 36180 (ArsB), SDS-PAGE); Sporomusa ovata [Chan 2011]
- 36650 Da (functional as a heterodimer, 1 * 36650 (ArsA) + 1 * 36180 (ArsB), SDS-PAGE); Sporomusa ovata [Chan 2011]
- 66400 Da (x * 66400, fusion protein BluB/CobT2, SDS-PAGE); Propionibacterium freudenreichii [Deptula 2015]
- 71000 Da (gel filtration); Pseudomonas denitrificans (nom. rej.) [Cameron 1991]

pH optimum:
- assay at pH 7.0 or pH 10.0; Salmonella enterica subsp. enterica serovar Typhimurium [Maggio-Hall 2003]
- 10; Salmonella enterica subsp. enterica serovar Typhimurium [Trzebiatowski 1997]
- 8.5-9.4; Propionibacterium freudenreichii subsp. shermanii [Friedmann 1965]
- 8.6 (assay at); Acetoanaerobium sticklandii [Fyfe 1969]
- 8.6-9.2 (nicotinic acid mononucleotide + adenine or benzimidazole); Acetoanaerobium sticklandii [Fyfe 1969]
- 9; Sporomusa ovata [Chan 2011]
- 9 (assay at); Sporomusa ovata [Newmister 2012]

pH range:
- 7.3-9.7 (pH 7.3: about 60% of maximum activity, pH 9.7: about 90% of maximum activity); Propionibacterium freudenreichii subsp. shermanii [Friedmann 1965]

Temperature optimum:
- 30 °C (assay at); Propionibacterium freudenreichii subsp. shermanii, Pseudomonas denitrificans (nom. rej.) [Friedmann 1965, Cameron 1991]
- 37 °C (assay at); Acetoanaerobium sticklandii, Salmonella enterica subsp. enterica serovar Typhimurium, Sporomusa ovata [Fyfe 1969, Maggio-Hall 2003, Newmister 2012, Chan 2011]
- 45 °C; Salmonella enterica subsp. enterica serovar Typhimurium [Trzebiatowski 1997]

Storage:
- -15°C, 0.01 M potassium phosphate buffer, pH 6.8, 0.005 M DTT, 10% ethylene glycol, several months; Acetoanaerobium sticklandii [Fyfe 1969]
- -80°C, 50 mM Tris-HCl buffer, pH 7.5, 3 M glycerol; Salmonella enterica [Claas 2010]

Crystal structure:
- in complex with different substrate analogs, reaction pathway; Salmonella enterica [Cheong 2002, Cheong 2001]
- in complex with substrate and with reaction product; Salmonella enterica subsp. enterica serovar Typhimurium [Cheong 1999]
- phloroglucinol is identified from an additive screen as a compound that dramatically improves the size, stability, and diffraction properties of the crystals. Subsequent structural studies show that phloroglucinol binds in the active site of ArsA; Sporomusa ovata [Newmister 2012]
- the three-dimensional crystal structure of Sporomusa ovata ArsAB in its substrate-free form (2.1 A), and in complex with DMB (1.5 A), p-cresol (2.1 A), phloroglucinol (1.6 A), and phenol (2.4 A) is reported. Only the active site in ArsA is occupied by substrate. Analysis of the ArsB active site identified an arginyl side chain that may block access to the site; Sporomusa ovata [Newmister 2012]

Cloning:
- expressed as fusion protein BluB/CobT2 in Escherichia coli KRX cells; Propionibacterium freudenreichii [Deptula 2015]
- expressed in Escherichia coli; Sporomusa ovata [Newmister 2012, Chan 2011]
- expressed in Salmonella enterica lacking the CobT enzyme; Geobacillus kaustophilus [Mattes 2017]
- gene cobT, comparison with homologues; Salmonella enterica subsp. enterica serovar Typhimurium [Trzebiatowski 1994]
- wild-type and mutants cloned into vector pSU18 or vector pT7-5. Plasmids carrying wild-type or mutant cobT alleles introduced into strain JE2607 (cobT cobB recA) or strain JE2423 (cobT recA). Plasmids encoding mutant cobT alleles under the control of the T7 promoter of vector pT7-5 transformed into strain JE2017 and overexpressed; Salmonella enterica [Claas 2010]

Purification:
- by gel filtration; Salmonella enterica [Claas 2010]
- partial; Propionibacterium freudenreichii subsp. shermanii [Friedmann 1965]

Names used:
- 5,6-dimethylbenzimidazole phosphoribosyltransferase; Salmonella enterica [Claas 2010]
- ArsAB; Sporomusa ovata [Newmister 2012]
- CblT; Geobacillus kaustophilus [Mattes 2017]
- CobT; Salmonella enterica subsp. enterica serovar Typhimurium, Salmonella enterica, Sinorhizobium meliloti [Maggio-Hall 2003, Claas 2010, Crofts 2014, Crofts 2013, Mattes 2017]
- CobT2; Propionibacterium freudenreichii [Deptula 2015]
- NaMN:DMB phosphoribosyltransferase; Salmonella enterica, Geobacillus kaustophilus [Mattes 2017]
- nicotinate mononucleotide:5,6-dimethylbenzimidazolyl phosphoribosyltransferase; Salmonella enterica, Geobacillus kaustophilus [Mattes 2017]
- SoArsAB; Sporomusa ovata [Chan 2011]

References:
[Friedmann 1965] Friedmann, H.C. Partial purification and properties of a single displacement trans-N-glycoside (1965), J. Biol. Chem., 240, 413-418.
[Fyfe 1969] Fyfe, J.A.; Friedmann, H.C. Vitamin B 12 biosynthesis. Enzyme studies on the formation of the alpha-glycosidic nucleotide precursor (1969), J. Biol. Chem., 244, 1659-1666.
[Friedmann 1969] Friedmann, H.C.; Fyfe, J.A. Pseudovitamin B 12 biosynthesis. Enzymatic formation of a new adenylic acid, 7-alpha-D-ribofuranosyladenine 5-phosphate (1969), J. Biol. Chem., 244, 1667-1671.
[Cameron 1991] Cameron, B.; Blanche, F.; Rouyez, M.C.; Bisch, D.; Famechon, A.; Couder, M.; Cauchois, L.; Thibaut, D.; Debussche, L.; Crouzet, J. Genetic analysis, nucleotide sequence, and products of two Pseudomonas denitrificans cob genes encoding nicotinate-nucleotide: dimethylbenzimidazole phosphoribosyltransferase and cobalamin (5-phosphate) synthase (1991), J. Bacteriol., 173, 6066-6073.
[Trzebiatowski 1997] Trzebiatowski, J.R.; Escalante-Semerena, J.C. Purification and characterization of CobT, the nicotinate-mononucleotide:5,6-dimethylbenzimidazole phosphoribosyltransferase enzyme from Salmonella typhimurium LT2 (1997), J. Biol. Chem., 272, 17662-17667.
[Cheong 2002] Cheong, C.G.; Escalante-Semerena, J.C.; Rayment, I. Capture of a labile substrate by expulsion of water molecules from the active site of nicotinate mononucleotide:5,6-dimethylbenzimidazole phosphoribosyltransferase (CobT) from Salmonella enterica (2002), J. Biol. Chem., 277, 41120-41127.
[Cheong 2001] Cheong, C.G.; Escalante-Semerena, J.C.; Rayment, I. Structural investigation of the biosynthesis of alternative lower ligands for cobamides by nicotinate mononucleotide: 5,6-dimethylbenzimidazole phosphoribosyltransferase from Salmonella enterica (2001), J. Biol. Chem., 276, 37612-37620.
[Cheong 1999] Cheong, C.G.; Escalante-Semerena, J.C.; Rayment, I. The three-dimensional structures of nicotinate mononucleotide:5,6-dimethylbenzimidazole phosphoribosyltransferase (CobT) from Salmonella typhimurium complexed with 5,6-dimethylbenzimidazole and its reaction products determined to 1.9.ANG. resolution (1999), Biochemistry, 38, 16125-16135.
[Trzebiatowski 1994] Trzebiatowski, J.R.; O'Toole, G.A.; Escalante-Semerena, J.C. The cobT gene of Salmonella typhimurium encodes the NaMN:5,6-dimethylbenzimidazole phosphoribosyltransferase responsible for the synthesis of N1-(5-phospho-a-D-ribosyl)-5,6-dimethylbenzimidazole, an intermediate in the synthesis of the nucleotide loop of cobalamin (1994), J. Bacteriol., 176, 3568-3575.
[Maggio-Hall 2003] Maggio-Hall, L.A.; Escalante-Semerena, J.C. alpha-5,6-Dimethylbenzimidazole adenine dinucleotide (alpha-DAD), a putative new intermediate of coenzyme B12 biosynthesis in Salmonella typhimurium (2003), Microbiology, 149, 983-990.
[Claas 2010] Claas, K.R.; Parrish, J.R.; Maggio-Hall, L.A.; Escalante-Semerena, J.C. Functional analysis of the nicotinate mononucleotide:5,6-dimethylbenzimidazole phosphoribosyltransferase (CobT) enzyme, involved in the late steps of coenzyme B12 biosynthesis in Salmonella enterica (2010), J. Bacteriol., 192, 145-154.
[Newmister 2012] Newmister, S.A.; Chan, C.H.; Escalante-Semerena, J.C.; Rayment, I. Structural Insights into the Function of the Nicotinate Mononucleotide:phenol/p-cresol Phosphoribosyltransferase (ArsAB) Enzyme from Sporomusa ovata (2012), Biochemistry, 51, 8571-8582.
[Chan 2011] Chan, C.H.; Escalante-Semerena, J.C. ArsAB, a novel enzyme from Sporomusa ovata activates phenolic bases for adenosylcobamide biosynthesis (2011), Mol. Microbiol., 81, 952-967.
[Crofts 2014] Crofts, T.S.; Hazra, A.B.; Tran, J.L.; Sokolovskaya, O.M.; Osadchiy, V.; Ad, O.; Pelton, J.; Bauer, S.; Taga, M.E. Regiospecific formation of cobamide isomers is directed by CobT (2014), Biochemistry, 53, 7805-7815.
[Crofts 2013] Crofts, T.S.; Seth, E.C.; Hazra, A.B.; Taga, M.E. Cobamide structure depends on both lower ligand availability and CobT substrate specificity (2013), Chem. Biol., 20, 1265-1274.
[Deptula 2015] Deptula, P.; Kylli, P.; Chamlagain, B.; Holm, L.; Kostiainen, R.; Piironen, V.; Savijoki, K.; Varmanen, P. BluB/CobT2 fusion enzyme activity reveals mechanisms responsible for production of active form of vitamin B12 by Propionibacterium freudenreichii (2015), Microb. Cell Fact., 14, 186.
[Mattes 2017] Mattes, T.; Escalante-Semerena, J. Salmonella enterica synthesizes 5,6-dimethylbenzimidazolyl-(DMB)-alpha-riboside. Why some Firmicutes do not require the canonical DMB activation system to synthesize adenosylcobalamin (2017), Mol. Microbiol., 103, 269-281 .